Dexamethasone (part 5 of 6)
Ovis aries, Comparative Toxicogenomics Database, MeSH D003907

- [[Biotin co-treated with Pantothenic Acid co-treated with INS protein co-treated with Dexamethasone co-treated with 1-Methyl-3-isobutylxanthine co-treated with Rosiglitazone] results in increased susceptibility to bisphenol A] which results in decreased expression of RASGRF2 mRNA (PMID 35504463)
- [[Biotin co-treated with Pantothenic Acid co-treated with INS protein co-treated with Dexamethasone co-treated with 1-Methyl-3-isobutylxanthine co-treated with Rosiglitazone] results in increased susceptibility to bisphenol A] which results in decreased expression of RBM33 mRNA (PMID 35504463)
- [[Biotin co-treated with Pantothenic Acid co-treated with INS protein co-treated with Dexamethasone co-treated with 1-Methyl-3-isobutylxanthine co-treated with Rosiglitazone] results in increased susceptibility to bisphenol A] which results in decreased expression of RBM41 mRNA (PMID 35504463)
- [[Biotin co-treated with Pantothenic Acid co-treated with INS protein co-treated with Dexamethasone co-treated with 1-Methyl-3-isobutylxanthine co-treated with Rosiglitazone] results in increased susceptibility to bisphenol A] which results in decreased expression of RBMS3 mRNA (PMID 35504463)
- [[Biotin co-treated with Pantothenic Acid co-treated with INS protein co-treated with Dexamethasone co-treated with 1-Methyl-3-isobutylxanthine co-treated with Rosiglitazone] results in increased susceptibility to bisphenol A] which results in decreased expression of RC3H1 mRNA (PMID 35504463)
- [[Biotin co-treated with Pantothenic Acid co-treated with INS protein co-treated with Dexamethasone co-treated with 1-Methyl-3-isobutylxanthine co-treated with Rosiglitazone] results in increased susceptibility to bisphenol A] which results in decreased expression of RCAN1 mRNA (PMID 35504463)
- [[Biotin co-treated with Pantothenic Acid co-treated with INS protein co-treated with Dexamethasone co-treated with 1-Methyl-3-isobutylxanthine co-treated with Rosiglitazone] results in increased susceptibility to bisphenol A] which results in decreased expression of REL mRNA (PMID 35504463)
- [[Biotin co-treated with Pantothenic Acid co-treated with INS protein co-treated with Dexamethasone co-treated with 1-Methyl-3-isobutylxanthine co-treated with Rosiglitazone] results in increased susceptibility to bisphenol A] which results in decreased expression of RETREG1 mRNA (PMID 35504463)
- [[Biotin co-treated with Pantothenic Acid co-treated with INS protein co-treated with Dexamethasone co-treated with 1-Methyl-3-isobutylxanthine co-treated with Rosiglitazone] results in increased susceptibility to bisphenol A] which results in decreased expression of RFFL mRNA (PMID 35504463)
- [[Biotin co-treated with Pantothenic Acid co-treated with INS protein co-treated with Dexamethasone co-treated with 1-Methyl-3-isobutylxanthine co-treated with Rosiglitazone] results in increased susceptibility to bisphenol A] which results in decreased expression of RFLNB mRNA (PMID 35504463)
- [[Biotin co-treated with Pantothenic Acid co-treated with INS protein co-treated with Dexamethasone co-treated with 1-Methyl-3-isobutylxanthine co-treated with Rosiglitazone] results in increased susceptibility to bisphenol A] which results in decreased expression of RFX3 mRNA (PMID 35504463)
- [[Biotin co-treated with Pantothenic Acid co-treated with INS protein co-treated with Dexamethasone co-treated with 1-Methyl-3-isobutylxanthine co-treated with Rosiglitazone] results in increased susceptibility to bisphenol A] which results in decreased expression of RHBDF2 mRNA (PMID 35504463)
- [[Biotin co-treated with Pantothenic Acid co-treated with INS protein co-treated with Dexamethasone co-treated with 1-Methyl-3-isobutylxanthine co-treated with Rosiglitazone] results in increased susceptibility to bisphenol A] which results in decreased expression of RHOB mRNA (PMID 35504463)
- [[Biotin co-treated with Pantothenic Acid co-treated with INS protein co-treated with Dexamethasone co-treated with 1-Methyl-3-isobutylxanthine co-treated with Rosiglitazone] results in increased susceptibility to bisphenol A] which results in decreased expression of RICTOR mRNA (PMID 35504463)
- [[Biotin co-treated with Pantothenic Acid co-treated with INS protein co-treated with Dexamethasone co-treated with 1-Methyl-3-isobutylxanthine co-treated with Rosiglitazone] results in increased susceptibility to bisphenol A] which results in decreased expression of RIPOR2 mRNA (PMID 35504463)
- [[Biotin co-treated with Pantothenic Acid co-treated with INS protein co-treated with Dexamethasone co-treated with 1-Methyl-3-isobutylxanthine co-treated with Rosiglitazone] results in increased susceptibility to bisphenol A] which results in decreased expression of RNF150 mRNA (PMID 35504463)
- [[Biotin co-treated with Pantothenic Acid co-treated with INS protein co-treated with Dexamethasone co-treated with 1-Methyl-3-isobutylxanthine co-treated with Rosiglitazone] results in increased susceptibility to bisphenol A] which results in decreased expression of RPS6KA6 mRNA (PMID 35504463)
- [[Biotin co-treated with Pantothenic Acid co-treated with INS protein co-treated with Dexamethasone co-treated with 1-Methyl-3-isobutylxanthine co-treated with Rosiglitazone] results in increased susceptibility to bisphenol A] which results in decreased expression of RSPH1 mRNA (PMID 35504463)
- [[Biotin co-treated with Pantothenic Acid co-treated with INS protein co-treated with Dexamethasone co-treated with 1-Methyl-3-isobutylxanthine co-treated with Rosiglitazone] results in increased susceptibility to bisphenol A] which results in decreased expression of S100A1 mRNA (PMID 35504463)
- [[Biotin co-treated with Pantothenic Acid co-treated with INS protein co-treated with Dexamethasone co-treated with 1-Methyl-3-isobutylxanthine co-treated with Rosiglitazone] results in increased susceptibility to bisphenol A] which results in decreased expression of S1PR3 mRNA (PMID 35504463)
- [[Biotin co-treated with Pantothenic Acid co-treated with INS protein co-treated with Dexamethasone co-treated with 1-Methyl-3-isobutylxanthine co-treated with Rosiglitazone] results in increased susceptibility to bisphenol A] which results in decreased expression of SCN9A mRNA (PMID 35504463)
- [[Biotin co-treated with Pantothenic Acid co-treated with INS protein co-treated with Dexamethasone co-treated with 1-Methyl-3-isobutylxanthine co-treated with Rosiglitazone] results in increased susceptibility to bisphenol A] which results in decreased expression of SCUBE3 mRNA (PMID 35504463)
- [[Biotin co-treated with Pantothenic Acid co-treated with INS protein co-treated with Dexamethasone co-treated with 1-Methyl-3-isobutylxanthine co-treated with Rosiglitazone] results in increased susceptibility to bisphenol A] which results in decreased expression of SEL1L mRNA (PMID 35504463)
- [[Biotin co-treated with Pantothenic Acid co-treated with INS protein co-treated with Dexamethasone co-treated with 1-Methyl-3-isobutylxanthine co-treated with Rosiglitazone] results in increased susceptibility to bisphenol A] which results in decreased expression of SEMA3A mRNA (PMID 35504463)
- [[Biotin co-treated with Pantothenic Acid co-treated with INS protein co-treated with Dexamethasone co-treated with 1-Methyl-3-isobutylxanthine co-treated with Rosiglitazone] results in increased susceptibility to bisphenol A] which results in decreased expression of SEMA4D mRNA (PMID 35504463)
- [[Biotin co-treated with Pantothenic Acid co-treated with INS protein co-treated with Dexamethasone co-treated with 1-Methyl-3-isobutylxanthine co-treated with Rosiglitazone] results in increased susceptibility to bisphenol A] which results in decreased expression of SEMA5A mRNA (PMID 35504463)
- [[Biotin co-treated with Pantothenic Acid co-treated with INS protein co-treated with Dexamethasone co-treated with 1-Methyl-3-isobutylxanthine co-treated with Rosiglitazone] results in increased susceptibility to bisphenol A] which results in decreased expression of SEMA6A mRNA (PMID 35504463)
- [[Biotin co-treated with Pantothenic Acid co-treated with INS protein co-treated with Dexamethasone co-treated with 1-Methyl-3-isobutylxanthine co-treated with Rosiglitazone] results in increased susceptibility to bisphenol A] which results in decreased expression of SEMA6D mRNA (PMID 35504463)
- [[Biotin co-treated with Pantothenic Acid co-treated with INS protein co-treated with Dexamethasone co-treated with 1-Methyl-3-isobutylxanthine co-treated with Rosiglitazone] results in increased susceptibility to bisphenol A] which results in decreased expression of SERINC2 mRNA (PMID 35504463)
- [[Biotin co-treated with Pantothenic Acid co-treated with INS protein co-treated with Dexamethasone co-treated with 1-Methyl-3-isobutylxanthine co-treated with Rosiglitazone] results in increased susceptibility to bisphenol A] which results in decreased expression of SERPINB1 mRNA (PMID 35504463)
- [[Biotin co-treated with Pantothenic Acid co-treated with INS protein co-treated with Dexamethasone co-treated with 1-Methyl-3-isobutylxanthine co-treated with Rosiglitazone] results in increased susceptibility to bisphenol A] which results in decreased expression of SERPINF2 mRNA (PMID 35504463)
- [[Biotin co-treated with Pantothenic Acid co-treated with INS protein co-treated with Dexamethasone co-treated with 1-Methyl-3-isobutylxanthine co-treated with Rosiglitazone] results in increased susceptibility to bisphenol A] which results in decreased expression of SESN3 mRNA (PMID 35504463)
- [[Biotin co-treated with Pantothenic Acid co-treated with INS protein co-treated with Dexamethasone co-treated with 1-Methyl-3-isobutylxanthine co-treated with Rosiglitazone] results in increased susceptibility to bisphenol A] which results in decreased expression of SETBP1 mRNA (PMID 35504463)
- [[Biotin co-treated with Pantothenic Acid co-treated with INS protein co-treated with Dexamethasone co-treated with 1-Methyl-3-isobutylxanthine co-treated with Rosiglitazone] results in increased susceptibility to bisphenol A] which results in decreased expression of SFMBT2 mRNA (PMID 35504463)
- [[Biotin co-treated with Pantothenic Acid co-treated with INS protein co-treated with Dexamethasone co-treated with 1-Methyl-3-isobutylxanthine co-treated with Rosiglitazone] results in increased susceptibility to bisphenol A] which results in decreased expression of SGCD mRNA (PMID 35504463)
- [[Biotin co-treated with Pantothenic Acid co-treated with INS protein co-treated with Dexamethasone co-treated with 1-Methyl-3-isobutylxanthine co-treated with Rosiglitazone] results in increased susceptibility to bisphenol A] which results in decreased expression of SHROOM4 mRNA (PMID 35504463)
- [[Biotin co-treated with Pantothenic Acid co-treated with INS protein co-treated with Dexamethasone co-treated with 1-Methyl-3-isobutylxanthine co-treated with Rosiglitazone] results in increased susceptibility to bisphenol A] which results in decreased expression of SKIL mRNA (PMID 35504463)
- [[Biotin co-treated with Pantothenic Acid co-treated with INS protein co-treated with Dexamethasone co-treated with 1-Methyl-3-isobutylxanthine co-treated with Rosiglitazone] results in increased susceptibility to bisphenol A] which results in decreased expression of SLC16A3 mRNA (PMID 35504463)
- [[Biotin co-treated with Pantothenic Acid co-treated with INS protein co-treated with Dexamethasone co-treated with 1-Methyl-3-isobutylxanthine co-treated with Rosiglitazone] results in increased susceptibility to bisphenol A] which results in decreased expression of SLC17A9 mRNA (PMID 35504463)
- [[Biotin co-treated with Pantothenic Acid co-treated with INS protein co-treated with Dexamethasone co-treated with 1-Methyl-3-isobutylxanthine co-treated with Rosiglitazone] results in increased susceptibility to bisphenol A] which results in decreased expression of SLC1A2 mRNA (PMID 35504463)
- [[Biotin co-treated with Pantothenic Acid co-treated with INS protein co-treated with Dexamethasone co-treated with 1-Methyl-3-isobutylxanthine co-treated with Rosiglitazone] results in increased susceptibility to bisphenol A] which results in decreased expression of SLC29A1 mRNA (PMID 35504463)
- [[Biotin co-treated with Pantothenic Acid co-treated with INS protein co-treated with Dexamethasone co-treated with 1-Methyl-3-isobutylxanthine co-treated with Rosiglitazone] results in increased susceptibility to bisphenol A] which results in decreased expression of SLC2A13 mRNA (PMID 35504463)
- [[Biotin co-treated with Pantothenic Acid co-treated with INS protein co-treated with Dexamethasone co-treated with 1-Methyl-3-isobutylxanthine co-treated with Rosiglitazone] results in increased susceptibility to bisphenol A] which results in decreased expression of SLC2A1 mRNA (PMID 35504463)
- [[Biotin co-treated with Pantothenic Acid co-treated with INS protein co-treated with Dexamethasone co-treated with 1-Methyl-3-isobutylxanthine co-treated with Rosiglitazone] results in increased susceptibility to bisphenol A] which results in decreased expression of SLC34A2 mRNA (PMID 35504463)
- [[Biotin co-treated with Pantothenic Acid co-treated with INS protein co-treated with Dexamethasone co-treated with 1-Methyl-3-isobutylxanthine co-treated with Rosiglitazone] results in increased susceptibility to bisphenol A] which results in decreased expression of SLC38A1 mRNA (PMID 35504463)
- [[Biotin co-treated with Pantothenic Acid co-treated with INS protein co-treated with Dexamethasone co-treated with 1-Methyl-3-isobutylxanthine co-treated with Rosiglitazone] results in increased susceptibility to bisphenol A] which results in decreased expression of SLC38A3 mRNA (PMID 35504463)
- [[Biotin co-treated with Pantothenic Acid co-treated with INS protein co-treated with Dexamethasone co-treated with 1-Methyl-3-isobutylxanthine co-treated with Rosiglitazone] results in increased susceptibility to bisphenol A] which results in decreased expression of SLC38A5 mRNA (PMID 35504463)
- [[Biotin co-treated with Pantothenic Acid co-treated with INS protein co-treated with Dexamethasone co-treated with 1-Methyl-3-isobutylxanthine co-treated with Rosiglitazone] results in increased susceptibility to bisphenol A] which results in decreased expression of SLC4A11 mRNA (PMID 35504463)
- [[Biotin co-treated with Pantothenic Acid co-treated with INS protein co-treated with Dexamethasone co-treated with 1-Methyl-3-isobutylxanthine co-treated with Rosiglitazone] results in increased susceptibility to bisphenol A] which results in decreased expression of SLC4A7 mRNA (PMID 35504463)
- [[Biotin co-treated with Pantothenic Acid co-treated with INS protein co-treated with Dexamethasone co-treated with 1-Methyl-3-isobutylxanthine co-treated with Rosiglitazone] results in increased susceptibility to bisphenol A] which results in decreased expression of SLC5A3 mRNA (PMID 35504463)
- [[Biotin co-treated with Pantothenic Acid co-treated with INS protein co-treated with Dexamethasone co-treated with 1-Methyl-3-isobutylxanthine co-treated with Rosiglitazone] results in increased susceptibility to bisphenol A] which results in decreased expression of SLC6A6 mRNA (PMID 35504463)
- [[Biotin co-treated with Pantothenic Acid co-treated with INS protein co-treated with Dexamethasone co-treated with 1-Methyl-3-isobutylxanthine co-treated with Rosiglitazone] results in increased susceptibility to bisphenol A] which results in decreased expression of SLC7A11 mRNA (PMID 35504463)
- [[Biotin co-treated with Pantothenic Acid co-treated with INS protein co-treated with Dexamethasone co-treated with 1-Methyl-3-isobutylxanthine co-treated with Rosiglitazone] results in increased susceptibility to bisphenol A] which results in decreased expression of SLC7A2 mRNA (PMID 35504463)
- [[Biotin co-treated with Pantothenic Acid co-treated with INS protein co-treated with Dexamethasone co-treated with 1-Methyl-3-isobutylxanthine co-treated with Rosiglitazone] results in increased susceptibility to bisphenol A] which results in decreased expression of SLC7A7 mRNA (PMID 35504463)
- [[Biotin co-treated with Pantothenic Acid co-treated with INS protein co-treated with Dexamethasone co-treated with 1-Methyl-3-isobutylxanthine co-treated with Rosiglitazone] results in increased susceptibility to bisphenol A] which results in decreased expression of SLC9A7 mRNA (PMID 35504463)
- [[Biotin co-treated with Pantothenic Acid co-treated with INS protein co-treated with Dexamethasone co-treated with 1-Methyl-3-isobutylxanthine co-treated with Rosiglitazone] results in increased susceptibility to bisphenol A] which results in decreased expression of SLCO1A2 mRNA (PMID 35504463)
- [[Biotin co-treated with Pantothenic Acid co-treated with INS protein co-treated with Dexamethasone co-treated with 1-Methyl-3-isobutylxanthine co-treated with Rosiglitazone] results in increased susceptibility to bisphenol A] which results in decreased expression of SLIT2 mRNA (PMID 35504463)
- [[Biotin co-treated with Pantothenic Acid co-treated with INS protein co-treated with Dexamethasone co-treated with 1-Methyl-3-isobutylxanthine co-treated with Rosiglitazone] results in increased susceptibility to bisphenol A] which results in decreased expression of SLITRK2 mRNA (PMID 35504463)
- [[Biotin co-treated with Pantothenic Acid co-treated with INS protein co-treated with Dexamethasone co-treated with 1-Methyl-3-isobutylxanthine co-treated with Rosiglitazone] results in increased susceptibility to bisphenol A] which results in decreased expression of SMAD3 mRNA (PMID 35504463)
- [[Biotin co-treated with Pantothenic Acid co-treated with INS protein co-treated with Dexamethasone co-treated with 1-Methyl-3-isobutylxanthine co-treated with Rosiglitazone] results in increased susceptibility to bisphenol A] which results in decreased expression of SMG1 mRNA (PMID 35504463)
- [[Biotin co-treated with Pantothenic Acid co-treated with INS protein co-treated with Dexamethasone co-treated with 1-Methyl-3-isobutylxanthine co-treated with Rosiglitazone] results in increased susceptibility to bisphenol A] which results in decreased expression of SMURF1 mRNA (PMID 35504463)
- [[Biotin co-treated with Pantothenic Acid co-treated with INS protein co-treated with Dexamethasone co-treated with 1-Methyl-3-isobutylxanthine co-treated with Rosiglitazone] results in increased susceptibility to bisphenol A] which results in decreased expression of SOCS3 mRNA (PMID 35504463)
- [[Biotin co-treated with Pantothenic Acid co-treated with INS protein co-treated with Dexamethasone co-treated with 1-Methyl-3-isobutylxanthine co-treated with Rosiglitazone] results in increased susceptibility to bisphenol A] which results in decreased expression of SORCS2 mRNA (PMID 35504463)
- [[Biotin co-treated with Pantothenic Acid co-treated with INS protein co-treated with Dexamethasone co-treated with 1-Methyl-3-isobutylxanthine co-treated with Rosiglitazone] results in increased susceptibility to bisphenol A] which results in decreased expression of SORT1 mRNA (PMID 35504463)
- [[Biotin co-treated with Pantothenic Acid co-treated with INS protein co-treated with Dexamethasone co-treated with 1-Methyl-3-isobutylxanthine co-treated with Rosiglitazone] results in increased susceptibility to bisphenol A] which results in decreased expression of SPATA17 mRNA (PMID 35504463)
- [[Biotin co-treated with Pantothenic Acid co-treated with INS protein co-treated with Dexamethasone co-treated with 1-Methyl-3-isobutylxanthine co-treated with Rosiglitazone] results in increased susceptibility to bisphenol A] which results in decreased expression of SPNS2 mRNA (PMID 35504463)
- [[Biotin co-treated with Pantothenic Acid co-treated with INS protein co-treated with Dexamethasone co-treated with 1-Methyl-3-isobutylxanthine co-treated with Rosiglitazone] results in increased susceptibility to bisphenol A] which results in decreased expression of SPTBN2 mRNA (PMID 35504463)
- [[Biotin co-treated with Pantothenic Acid co-treated with INS protein co-treated with Dexamethasone co-treated with 1-Methyl-3-isobutylxanthine co-treated with Rosiglitazone] results in increased susceptibility to bisphenol A] which results in decreased expression of SPTLC3 mRNA (PMID 35504463)
- [[Biotin co-treated with Pantothenic Acid co-treated with INS protein co-treated with Dexamethasone co-treated with 1-Methyl-3-isobutylxanthine co-treated with Rosiglitazone] results in increased susceptibility to bisphenol A] which results in decreased expression of SRFBP1 mRNA (PMID 35504463)
- [[Biotin co-treated with Pantothenic Acid co-treated with INS protein co-treated with Dexamethasone co-treated with 1-Methyl-3-isobutylxanthine co-treated with Rosiglitazone] results in increased susceptibility to bisphenol A] which results in decreased expression of STAR mRNA (PMID 35504463)
- [[Biotin co-treated with Pantothenic Acid co-treated with INS protein co-treated with Dexamethasone co-treated with 1-Methyl-3-isobutylxanthine co-treated with Rosiglitazone] results in increased susceptibility to bisphenol A] which results in decreased expression of STOM mRNA (PMID 35504463)
- [[Biotin co-treated with Pantothenic Acid co-treated with INS protein co-treated with Dexamethasone co-treated with 1-Methyl-3-isobutylxanthine co-treated with Rosiglitazone] results in increased susceptibility to bisphenol A] which results in decreased expression of STON2 mRNA (PMID 35504463)
- [[Biotin co-treated with Pantothenic Acid co-treated with INS protein co-treated with Dexamethasone co-treated with 1-Methyl-3-isobutylxanthine co-treated with Rosiglitazone] results in increased susceptibility to bisphenol A] which results in decreased expression of SURF6 mRNA (PMID 35504463)
- [[Biotin co-treated with Pantothenic Acid co-treated with INS protein co-treated with Dexamethasone co-treated with 1-Methyl-3-isobutylxanthine co-treated with Rosiglitazone] results in increased susceptibility to bisphenol A] which results in decreased expression of SUSD1 mRNA (PMID 35504463)
- [[Biotin co-treated with Pantothenic Acid co-treated with INS protein co-treated with Dexamethasone co-treated with 1-Methyl-3-isobutylxanthine co-treated with Rosiglitazone] results in increased susceptibility to bisphenol A] which results in decreased expression of SUSD5 mRNA (PMID 35504463)
- [[Biotin co-treated with Pantothenic Acid co-treated with INS protein co-treated with Dexamethasone co-treated with 1-Methyl-3-isobutylxanthine co-treated with Rosiglitazone] results in increased susceptibility to bisphenol A] which results in decreased expression of SYNJ2 mRNA (PMID 35504463)
- [[Biotin co-treated with Pantothenic Acid co-treated with INS protein co-treated with Dexamethasone co-treated with 1-Methyl-3-isobutylxanthine co-treated with Rosiglitazone] results in increased susceptibility to bisphenol A] which results in decreased expression of SYNPO2 mRNA (PMID 35504463)
- [[Biotin co-treated with Pantothenic Acid co-treated with INS protein co-treated with Dexamethasone co-treated with 1-Methyl-3-isobutylxanthine co-treated with Rosiglitazone] results in increased susceptibility to bisphenol A] which results in decreased expression of SYT1 mRNA (PMID 35504463)
- [[Biotin co-treated with Pantothenic Acid co-treated with INS protein co-treated with Dexamethasone co-treated with 1-Methyl-3-isobutylxanthine co-treated with Rosiglitazone] results in increased susceptibility to bisphenol A] which results in decreased expression of TANC2 mRNA (PMID 35504463)
- [[Biotin co-treated with Pantothenic Acid co-treated with INS protein co-treated with Dexamethasone co-treated with 1-Methyl-3-isobutylxanthine co-treated with Rosiglitazone] results in increased susceptibility to bisphenol A] which results in decreased expression of TAOK1 mRNA (PMID 35504463)
- [[Biotin co-treated with Pantothenic Acid co-treated with INS protein co-treated with Dexamethasone co-treated with 1-Methyl-3-isobutylxanthine co-treated with Rosiglitazone] results in increased susceptibility to bisphenol A] which results in decreased expression of TCN2 mRNA (PMID 35504463)
- [[Biotin co-treated with Pantothenic Acid co-treated with INS protein co-treated with Dexamethasone co-treated with 1-Methyl-3-isobutylxanthine co-treated with Rosiglitazone] results in increased susceptibility to bisphenol A] which results in decreased expression of TEAD1 mRNA (PMID 35504463)
- [[Biotin co-treated with Pantothenic Acid co-treated with INS protein co-treated with Dexamethasone co-treated with 1-Methyl-3-isobutylxanthine co-treated with Rosiglitazone] results in increased susceptibility to bisphenol A] which results in decreased expression of TENM3 mRNA (PMID 35504463)
- [[Biotin co-treated with Pantothenic Acid co-treated with INS protein co-treated with Dexamethasone co-treated with 1-Methyl-3-isobutylxanthine co-treated with Rosiglitazone] results in increased susceptibility to bisphenol A] which results in decreased expression of TET3 mRNA (PMID 35504463)
- [[Biotin co-treated with Pantothenic Acid co-treated with INS protein co-treated with Dexamethasone co-treated with 1-Methyl-3-isobutylxanthine co-treated with Rosiglitazone] results in increased susceptibility to bisphenol A] which results in decreased expression of TGFBI mRNA (PMID 35504463)
- [[Biotin co-treated with Pantothenic Acid co-treated with INS protein co-treated with Dexamethasone co-treated with 1-Methyl-3-isobutylxanthine co-treated with Rosiglitazone] results in increased susceptibility to bisphenol A] which results in decreased expression of THSD7A mRNA (PMID 35504463)
- [[Biotin co-treated with Pantothenic Acid co-treated with INS protein co-treated with Dexamethasone co-treated with 1-Methyl-3-isobutylxanthine co-treated with Rosiglitazone] results in increased susceptibility to bisphenol A] which results in decreased expression of TIAM2 mRNA (PMID 35504463)
- [[Biotin co-treated with Pantothenic Acid co-treated with INS protein co-treated with Dexamethasone co-treated with 1-Methyl-3-isobutylxanthine co-treated with Rosiglitazone] results in increased susceptibility to bisphenol A] which results in decreased expression of TIMP1 mRNA (PMID 35504463)
- [[Biotin co-treated with Pantothenic Acid co-treated with INS protein co-treated with Dexamethasone co-treated with 1-Methyl-3-isobutylxanthine co-treated with Rosiglitazone] results in increased susceptibility to bisphenol A] which results in decreased expression of TINAGL1 mRNA (PMID 35504463)
